ModelSEED model template for archaea, version 6. Each reaction is followed by the functional roles that bring it into a model.

H2O + Maltose => 2 D-Glucose (rxn00022; conditional)
  requires: Alpha-glucosidase (EC 3.2.1.20) OR Maltodextrin glucosidase (EC 3.2.1.20) OR Alpha-glucosidase (EC 3.2.1.20) (Maltase)
D-Glucose + ADPglucose <=> ADP + TRHL (rxn13954; conditional)
H2O + TRHL <=> 2 D-Glucose (rxn00007; conditional)
  requires: Trehalase (EC 3.2.1.28) OR Cytoplasmic trehalase (EC 3.2.1.28) OR Periplasmic trehalase (EC 3.2.1.28)
Phosphate + Maltose <=> D-Glucose + beta-D-Glucose 1-phosphate (rxn01132; conditional)
  requires: Trehalose phosphorylase (EC 2.4.1.64) AND Maltose phosphorylase (EC 2.4.1.8)
beta-D-Glucose 1-phosphate <=> beta-D-Glucose 6-phosphate (rxn01967; conditional)
  requires: Beta-phosphoglucomutase (EC 5.4.2.6)
H2O + UDP-glucose => 2 H+ + Glucose-1-phosphate + UMP (rxn00212; conditional)
  requires: UDP-sugar hydrolase (EC 3.6.1.45)
ATP + H+ + Glucose-1-phosphate => ADP + alpha-D-glucose-1,6-biphosphate (rxn00696; conditional)
UDP-glucose + D-fructose-6-phosphate <=> UDP + 6-Phosphosucrose (rxn00553; conditional)
  requires: Sucrose phosphate synthase OR sucrose-phosphate synthase (EC 2.4.1.14)
H2O + 6-Phosphosucrose => Phosphate + Sucrose (rxn00578; conditional)
  requires: Sucrose-phosphate phosphatase
Phosphate + Sucrose <=> D-Fructose + Glucose-1-phosphate (rxn00577; conditional)
  requires: Sucrose phosphorylase (EC 2.4.1.7)
UDP-glucose + D-Fructose <=> UDP + Sucrose (rxn00579; conditional)
FAD + H+ + Sucrose <=> FADH2 + 3-Ketosucrose (rxn00580; conditional)
H2O + ADPglucose <=> AMP + 2 H+ + Glucose-1-phosphate (rxn00697; conditional)
2 H+ + 2 Glucose-1-phosphate <=> D-Glucose + alpha-D-glucose-1,6-biphosphate (rxn00705; conditional)
H2O + Celloheptaose <=> D-Glucose + Cellohexaose (rxn03487; conditional)
H2O + Cellohexaose <=> D-Glucose + Cellopentaose (rxn03488; conditional)
H2O + Cellopentaose <=> D-Glucose + Cellotetraose (rxn02696; conditional)
H2O + Cellotetraose <=> D-Glucose + Cellotriose (rxn02695; conditional)
H2O + Cellotriose <=> D-Glucose + CELB (rxn01051; conditional)
  requires: putative cellulose 1,4-beta-cellobiosidase AND 1,4-beta-cellobiosidase
H2O + CELB => 2 beta-D-Glucose (rxn00020; conditional)
H2O + GDP-glucose <=> 2 H+ + Glucose-1-phosphate + GMP (rxn00919; conditional)
H+ + Glucose-1-phosphate + 1,3-Bisphospho-D-glycerate <=> 3-Phosphoglycerate + alpha-D-glucose-1,6-biphosphate (rxn01215; conditional)
Maltose <=> TRHL (rxn01134; conditional)
  requires: Trehalose synthase (EC 5.4.99.16)
Phosphate + TRHL <=> D-Glucose + beta-D-Glucose 1-phosphate (rxn01966; conditional)
  requires: Trehalose phosphorylase (EC 2.4.1.64) AND Maltose phosphorylase (EC 2.4.1.8)
H2O + Trehalose 6-phosphate <=> D-Glucose + D-glucose-6-phosphate (rxn00606; conditional)
  requires: Trehalose-6-phosphate hydrolase (EC 3.2.1.93)
Phosphate + CELB <=> D-Glucose + Glucose-1-phosphate (rxn00698; conditional)
  requires: cellobiose phosphorylase (EC 2.4.1.20)
H2O + Starch <=> D-Glucose + Amylose (rxn06094; conditional)
Phosphate + Starch <=> Glucose-1-phosphate + Amylose (rxn06096; conditional)
H2O + Cyclomaltodextrin <=> Maltodextrin (rxn06316; conditional)
Maltose + Protein N-pros-phosphohistidine <=> maltose-6-phosphate + Protein histidine (rxn06592; conditional)
H2O + maltose-6-phosphate => D-Glucose + D-glucose-6-phosphate (rxn00607; conditional)
  requires: Maltose-6'-phosphate glucosidase (EC 3.2.1.122)
H2O + CELB => 2 D-Glucose (rxn00222; conditional)
  requires: Beta-glucosidase (EC 3.2.1.21) OR Periplasmic beta-glucosidase (EC 3.2.1.21)
H2O + Trehalose 6-phosphate => Phosphate + TRHL (rxn02004; conditional)
  requires: Trehalose-6-phosphate phosphatase (EC 3.1.3.12)
TRHL + Protein N-pros-phosphohistidine <=> Trehalose 6-phosphate + Protein histidine (rxn11965; conditional)
H2O + 6-Phosphosucrose <=> D-glucose-6-phosphate + D-Fructose (rxn02760; conditional)
  requires: Sucrose-6-phosphate hydrolase (EC 3.2.1.B3)
Sucrose + Protein N-pros-phosphohistidine <=> 6-Phosphosucrose + Protein histidine (rxn05899; conditional)

The pathway above is Starch and sucrose metabolism.